Complex: GABA-A receptor, alpha2-beta1-gamma2 complex
Organism: Homo sapiens
Complex Portal accession: CPX-8702
Also called: GABA-A (a2-b1-g2) receptor; GABRA2/GABRB1/GABRG2 receptor; GABA-A alpha2/beta1/gamma2 receptor; Gamma-aminobutyric acid (GABA-A) receptor
Assembly: Heteropentamer

Ligand-gated chloride channel which acts as the main driver of fast inhibitory neurotransmission in the nervous system. GABA (CHEBI:16865), the major inhibitory neurotransmitter in the vertebrate brain, mediates neuronal inhibition by binding to the GABA/benzodiazepine receptor and opening a chloride ion-selective pore. GABA-A receptors assemble in specific combinations of receptor subunits from a pool of nineteen in a cell-type specific manner, giving rise to receptors with distinct distributions and functions in both physiological and disease states. Their many allosteric sites, which bind compounds with anticonvulsant, anti-anxiety, analgesic, sedative and anaesthetic properties make GABA-A receptors attractive drug targets.

Properties: Most GABAA receptors contain one type of alpha and beta subunit, and a single gamma polypeptide in a ratio of 2:2:1; GABA-A receptor, alpha-2/beta-1/gamma-2 (a2b1g2) assembly is thought to contain 2 x a2, 2 x b1 and 1 x g2 subunits, arranged around a central chloride ion channel in a symmetrical fashion. Neurotransmitter binding site is typically at the extracellular interface between two neighboring subunits, where the principal face (+) is made up of three loops (A, B, and C), and the complementary face (-) of three beta-strands and one loop (D, E, F, or G). Binding sites for GABA and benzodiazepine are thought to be at the b1+/a2- and a2+/g2- at the principal and complementary interfaces, respectively. Receptor components comprise an extracellular domain (ECD) rich in beta-sheets, a transmembrane domain (TMD) consisting of four alpha helices, and two intracellular, unstructured loops; a short M1-2 and a longer M3-4 loop, connecting the alpha-helices. The ECDs harbor the sites for the natural agonist GABA and drugs, such as benzodiazepines, while the TMD hosts the binding site for allosteric modulators such as endogenous neurosteroids.

Gene Ontology: GABA-A receptor activity (GO:0004890); chloride channel activity (GO:0005254); gamma-aminobutyric acid signaling pathway (GO:0007214); neurotransmitter receptor activity (GO:0030594); GABA-A receptor complex (GO:1902711)

Components:
1. GABRB1 (Gamma-aminobutyric acid receptor subunit beta-1, UniProt P18505), 2 copies
2. GABRG2 (Gamma-aminobutyric acid receptor subunit gamma-2, UniProt P18507), 1 copy
3. GABRA2 (Gamma-aminobutyric acid receptor subunit alpha-2, UniProt P47869), 2 copies

Ligands: Benzodiazepines (CHEBI:22720); ineffective without the presence of GABA.; Gamma-aminobutyric acid (CHEBI:16865)
Disease: Implicated in a variety of neurological and neuropsychiatric disorders resulting from the dysregulation of GABAergic synapses, including epilepsy, eating disorders, autism and bipolar disorders [MONDO:0018214].
Rhea reactions: RHEA:29823
Evidence: biological system reconstruction evidence based on paralogy evidence used in manual assertion (ECO:0005546)
References: PMID 29950725, PMID 34417930, PMID 35355020, PMID 18790874